Source: MetaCyc pathway diagram

Processes:
1. 3 SAM => 3 S-methyl-5'-thioadenosine + L-nicotianamine + 3 H+
   catalysed by: nicotianamine synthase; 010938; nicotianamine synthase 1; nicotianamine synthase 3

This is the pathway L-nicotianamine biosynthesis

Identifier: PWY-5957
